serine protease persephone
KEGG ortholog K20671
Symbol: PSH
EC: 3.4.21.-

[Pathways]
- Toll and Imd signaling pathway (map04624)

[Functional classification]
- KEGG Orthology (KO) > Brite Hierarchies > Protein families: metabolism > Peptidases and inhibitors
- Peptidases and inhibitors > Serine peptidases > Family S1: chymotrypsin family

[Genes in model organisms]
- Drosophila melanogaster (fruit fly): psh

[References]
- Ligoxygakis P et al. Activation of Drosophila Toll during fungal infection by a blood serine protease. Science 297:114-6 (2002) PMID:12098703
